Caption: Chemical signaling by Epi/NE, AI-3, fucose, and ethanolamine (EA) in EHEC interacts with transmembrane sensor kinase receptors and activates a TCS via response regulators, which may activate or repress the signal transduction. The QseC sensor kinase has a central role in the activation of the QseB response regulator by Epi, NE, or AI-3; QseB regulates the expression of flagella and represses the expression of fusK/-R. QseC can also phosphorylate KdpE, which together with Cra, activates the pathway responsible for LEE activation. QseC also may activate the response regulator QseF, which stimulates the production of Shiga toxin, but it is able to repress the expression of fusK/-R. The cognate sensor FusK is activated by fucose and phosphorylates FusR to inhibit LEE expression (, , , ). The regulation of the eut operon is also implicated: eut encodes the EutR transcription factor, which recognizes the presence of ethanolamine (EA) and vitamin B12 to modulate virulence gene expression. EutR can bind in the LEE in the absence of EA or B12, but transcription occurs only in the presence of both. In the presence of EA and B12, eut expression promotes EA metabolism, providing an advantage in the competition for nutrients, and also promotes host colonization ().
Paper: Bacterial Chat: Intestinal Metabolites and Signals in Host-Microbiota-Pathogen Interactions. Bruna C. Lustri, et al. Infect Immun. 2017 Dec;85(12):e00476-17. PMC5695128, F2
Pathway figure: Chemical signaling by Epi/NE, AI-3, fucose, and ethanolamine (EA) in EHEC interacts with transmembrane sensor kinase receptors and activates a TCS via response regulators, which may activate or repress the signal transduction
